Pathway figure: Molecular pathogenesis and therapeutics of Marfan syndrome (MFS)
Paper: Marfan syndrome: An eyesight of syndrome. Ashok Kumar, et al. Meta Gene. 2014 Dec;2:96-105. PMC4287801, F1
Candidate Homo sapiens genes, from OCR of the figure and alias matching: TG, FBN1, MAP3K7, SMAD4, TF

Caption: Molecular pathogenesis and therapeutics of Marfan syndrome (MFS). At the cell surface, Fibrillin-1 directly binds a latent form of TGFβ binding protein (LTBP). TGF-β and angiotensin II (via Ang II receptor type 1, AT1R) activated Ras can induce ERK MAP signaling. JNK and p38 MAPK signaling are activated by various MAPK kinase kinases in response to varied stimuli. Whereas MAP/ERK kinases (MEK1) and TGF-β-activated kinases (TAK1) can activate ERK, JNK and p38 signaling pathways and thus relay the signal into the nucleus causing the transcription of target genes (non-canonical TGF β pathway). TGFβ downstream signaling involves SMAD 2, 3 and 4 (canonical TGF β pathway). MAPK: mitogen-activated protein kinases; TGF-β: transforming growth factor beta; JNK: Janus kinase.
